Pathway figure: The effects of ATZ on in vitro spermatogenesis
Paper: Atrazine Induces Reproductive Toxicity in an In Vitro Spermatogenesis (IVS) Model. Monsikan Chaiyakit, et al. Biomedicines. 2025 Dec;13(12). PMC12731135, F7
Automatic matches of the figure's words to Homo sapiens gene names (unchecked): BAX, FAS, CASP3, CASP9, SOD1, GPX1

Caption: Summary of the effects of ATZ on in vitro spermatogenesis. A schematic summary illustrating the effects of ATZ exposure on SSCLC differentiation across all cell lines. ATZ influences the progression of in vitro SSCLC differentiation in a dose-, stage, and genotype-dependent manner, likely mediated through modulation of Nrf2 signaling, and apoptosis-related pathways, as suggested by gene expression profiles. The figure was created in BioRender. Chaiyakit M., Parnpai R., Cho I.K. (2025), https://app.biorender.com/illustrations/68e4d50e30d89ab383932282 (accessed on 16 October 2025)
